Organism: Arabidopsis thaliana
Source: PlantGSEA

Genes (237):
AT2G41990 XTH19 DIT2.1 MYB20 PPCK1 AT2G43460 HAT1 GER1 CP1 ASN2 EXPA1 AT2G41250 PHI-1 AT5G45490 GA3OX1 EXL5 AT5G20160 AT4G25740 bZIP1 BZO2H3 MYB70 NIA1 AT5G37475 HDT4 NRP1
AT5G44020 AT5G01015 AT1G27290 AT1G09250 EIF3G2 AT3G52760 ATSDI1 AT1G23205 AT1G24290 DRT112 SMT1 PMT6 ENODL17 AT1G67865 ARR6 AT1G07135 Cand1 bZIP3 HVA22D PIP1;5 LSU4 AT5G15520 BT1 AT4G16980 HFR1
BXL1 AT3G59350 AT3G57785 AT5G19190 AT3G10300 LBD37 AT5G22920 MEE59 AT5G11070 AT2G20670 NIR1 AT1G22690 AT2G25200 AT3G06070 ACP4 AT5G19120 AT1G26800 AT4G28240 CXIP1 AT4G21870 DGR2 AUX1 FIB2 LSU2 AT4G31290
APR2 MSRB4 AT1G30250 AT3G24420 AT3G10250 RGF6 AT2G37120 AT2G36300 IRT3 CSD2 LBD38 IAA12 WRKY29 RALFL24 AT3G60245 AT5G48490 PIL1 AT4G27130 AT1G68440 AT2G21210 SBH2 AT3G07350 BRS1 AT2G18420 EXGT-A3
DELTA-TIP AT5G56100 GRP2 AT1G72430 AT2G38480 AT2G33830 AT3G56200 FLA9 FAD2 ACA4 AT1G19450 PIP2E KCS8 AT1G36980 TIP4;1 AT1G72070 TPS11 ULT1 GL22 PSBTN AT4G38840 CDPK6 RACK1C_AT NIA2 AT5G20110
AT5G02160 AGP22 AT1G23390 AT3G61770 AT5G16250 AT3G16670 AT5G61660 AT3G18773 RCI2A RPSAb ATCTH LBD39 AT4G28290 FLA2 AGP26 AT1G80440 ENODL8 ESE3 CCS AT3G19030 AT1G11850 AT5G61590 AT3G05730 AT4G36130 AT1G25550
AT2G45180 OFP15 AT5G11420 AT4G33670 ASE2 DIN10 TI2 AT5G14120 AT2G40770 AGP12 AT3G02790 AT5G59080 AT4G37240 AT4G34760 AT4G29905 CLC-A AT1G25230 ARR7 FAH2 AT2G09990 AT3G19680 PYL4 BMY3 EXO AT4G27290
HB-2 LEA3 AT3G15460 AGP18 ERDL6 AT1G49500 TCP11 DREB26 AT4G23820 CER1 AT3G15630 AT2G14900 GPAT8 AT4G38860 TAFII15 AT2G05540 AT5G06980 RD28 PYL6 GASA6 GER3 AT4G16500 PRA1.F1 SOFL1 AT1G74910
CRY3 AT3G03990 AT1G66100 CINV1 MSRB5 RVE1 AT1G33340 AT2G25735 AT5G18600 AT4G32870 AT4G25890 AT2G43760 PRA8 RPL10B UCC3 THI2.2 APT5 FLA7 C/VIF2 AT5G40970 SIP1;2 AT5G01075 EXL3 ABCI21 LTPG2
PIP3 ACT2 BT2 AT1G21920 G3Pp1 AT3G50560 GRP4 XTH4 AT3G07460 AT1G10020 SWEET2 AGP9

Gene list: MERIGOUT_CO(NH2)2_NH4NO3_SHOOTT_DN
Downgulated in shoot between [CO(NH2)2]- and [NH4NO3]-Arabidopsis grown plants (reference) (TableS2 PubmedID:18508958)
Collection: Literature
